Curated chemical-gene interactions, Comparative Toxicogenomics Database
Organism: Caenorhabditis elegans

Interactions in context:
- BRC-2 protein affects the susceptibility to the compound (PMID 28211448)
- HELQ-1 protein affects the susceptibility to the compound (PMID 28211448)
- MUS-81 protein affects the susceptibility to the compound (PMID 28211448)
- POLQ-1 protein affects the susceptibility to the compound (PMID 28211448)
- RFS-1 protein affects the susceptibility to the compound (PMID 28211448)
- RTEL-1 protein affects the susceptibility to the compound (PMID 28211448)

Compound: CX 5461 (MeSH C557717)
